Target: SDSL
Organism: Homo sapiens
Identifier: Q96GA7
Protein name: Serine dehydratase-like

Regulation collected from pathway and interaction resources:
- Binding partners, no direction known: SDSL [HINT, HPRD, HuRI, IntAct; PMID 18342636, 16189514, 25416956, 31515488, 32296183]; TUBGCP4 [HPRD, SPIKE; PMID 16189514]

Intercellular roles and location: intracellular